Pathway: glycogen degradation
Organism: Escherichia coli (strain ATCC 8739 / DSM 1576 / NBRC 3972 / NCIMB 8545 / WDCM 00012 / Crooks)

Class: Glycan degradation

Member: Glycogen debranching enzyme, gene glgX (EcolC_0281), UniProt B1IP33, EC 3.2.1.196
  Hydrolysis of (1->6)-alpha-D-glucosidic linkages to branches with degrees of polymerization of three or four glucose residues in limit dextrin.
  Function: Removes maltotriose and maltotetraose chains that are attached by 1,6-alpha-linkage to the limit dextrin main chain, generating a debranched limit dextrin.
  Evidence for the pathway: by sequence model
